Identification of three key on-pathway intermediates (11–13) through feeding studies
Biosynthesis of cinchona alkaloids. Blaise Kimbadi Lombe, et al. Nature. 2026 Mar 18;653(8113). PMC13149305, F2

a, Schematic illustrating the natural conversion of 6 into the corresponding alcohol congener 11, along with the structure of the synthetic isotopically labelled analogue 11b that was used to feed tissues from C. pubescens plantlets. MS/MS (20 to 50 eV) spectrum of the synthetic subtract 11b is shown. b,c, Extracted ion chromatograms (EICs) and MS/MS (20 to 50 eV) spectra evidencing the incorporation of 11b into 1, 2 and 10. Labelled compounds elute slightly faster than the non-labelled counterparts (a retention time difference of about 0.05 min). In b, the asterisk indicates an unknown compound that is not part of the cinchona alkaloid pathway as evidenced by re-feeding experiments with partially purified material of that labelled compound. Data showing incorporation of 11b into keto-quinoline intermediates 8 and 9 are provided in Supplementary Fig. 4. d–g, Identification of a previously unknown compound, 12, and cyclized cinchonaminal (13) as on-pathway intermediates. EIC and MS/MS spectra evidencing the incorporation of 11b into 12 and 13 are shown. Details on the structural characterization and synthesis of 12 and 13 are provided in the Supplementary Information. EIC and MS/MS spectra demonstrating the incorporation of 12b and 13b into downstream alkaloids 1, 2, 10 and 13 are similar to the data shown in b, c and f (Supplementary Fig. 5). Mock denotes samples fed with water instead of the labelled compound (control group)
